Schematic reaction pathways for CO2 reduction by MOF
Mechanistic insights on CO2 fixation via electrochemical and photocatalytic reduction. Sawaira Altaf, et al. RSC Adv. 2025 Sep 30;15(43). PMC12481243, F11
